Left side:
- 3,7,11,15-tetramethylhexadecanoate [phytanate] (inside): CHEBI:37257; formula C20H39O2, charge -1; SMILES CC(C)CCCC(C)CCCC(C)CCCC(C)CC(=O)[O-]
- ATP [ATP(4−)]: CHEBI:30616; formula C10H12N5O13P3, charge -4; SMILES Nc1ncnc2c1ncn2[C@@H]1O[C@H](COP(=O)([O-])OP(=O)([O-])OP(=O)([O-])[O-])[C@@H](O)[C@H]1O
- H2O [water]: CHEBI:15377; formula H2O, charge 0; SMILES O
Right side:
- 3,7,11,15-tetramethylhexadecanoate [phytanate] (outside): CHEBI:37257; formula C20H39O2, charge -1; SMILES CC(C)CCCC(C)CCCC(C)CCCC(C)CC(=O)[O-]
- ADP [ADP(3−)]: CHEBI:456216; formula C10H12N5O10P2, charge -3; SMILES Nc1ncnc2c1ncn2[C@@H]1O[C@H](COP(=O)([O-])OP(=O)([O-])[O-])[C@@H](O)[C@H]1O
- phosphate [hydrogenphosphate]: CHEBI:43474; formula HO4P, charge -2; SMILES O=P([O-])([O-])O
- H(+) [hydron]: CHEBI:15378; formula H, charge 1; SMILES [H+]
Reaction SMILES (left to right): CC(C)CCCC(C)CCCC(C)CCCC(C)CC(=O)[O-].NC1=NC=NC2=C1N=CN2[C@@H]1O[C@H](COP(=O)([O-])OP(=O)([O-])OP(=O)([O-])[O-])[C@@H](O)[C@H]1O.[H]O[H]>>CC(C)CCCC(C)CCCC(C)CCCC(C)CC(=O)[O-].NC1=NC=NC2=C1N=CN2[C@@H]1O[C@H](COP(=O)([O-])OP(=O)([O-])[O-])[C@@H](O)[C@H]1O.O=P([O-])([O-])O.[H+]
Status: approved, transport across a membrane, chemically balanced.

Enzymes curated in Swiss-Prot (3 proteins, 3 organisms):
- Homo sapiens (Human): ABCD3, ATP-binding cassette sub-family D member 3 (P28288; physiological direction left-to-right; curator inference; PMID:39223112, PMID:41428872)
- Mus musculus (Mouse): Abcd3, ATP-binding cassette sub-family D member 3 (P55096; physiological direction left-to-right; by similarity)
- Rattus norvegicus (Rat): Abcd3, ATP-binding cassette sub-family D member 3 (P16970; physiological direction left-to-right; by similarity)

Literature: PMID:41428872, PMID:7544821, PMID:39223112

These participants make up RHEA:86875: 3,7,11,15-tetramethylhexadecanoate(in) + ATP + H2O = 3,7,11,15-tetramethylhexadecanoate(out) + ADP + phosphate + H(+)
Specific form of: a long-chain fatty acid(in) + ATP + H2O = a long-chain fatty acid(out) + ADP + phosphate + H(+) (RHEA:67684)
